gstt1a (ZFIN:ZDB-GENE-031001-13)
GO-CAM causal activity model. Organism: Danio rerio.

Annotated activities:
- gstt1a has glutathione transferase activity [PMID 25461745]